Blood Glucose (part 2 of 11)
Rattus norvegicus, Comparative Toxicogenomics Database, MeSH D001786

- [Oxygen deficiency co-treated with Blood Glucose deficiency co-treated with Particulate Matter] results in increased expression of CCN2 mRNA (PMID 33729688)
- [dan-shen root extract co-treated with Andrographis paniculata extract] inhibits the reaction [[Oxygen deficiency co-treated with Blood Glucose deficiency co-treated with Particulate Matter] results in decreased expression of CCNA2 mRNA] (PMID 33729688)
- [Oxygen deficiency co-treated with Blood Glucose deficiency co-treated with Particulate Matter] results in decreased expression of CCNA2 mRNA (PMID 33729688)
- [dan-shen root extract co-treated with Andrographis paniculata extract] inhibits the reaction [[Oxygen deficiency co-treated with Blood Glucose deficiency co-treated with Particulate Matter] results in decreased expression of CCNB1 mRNA] (PMID 33729688)
- [Oxygen deficiency co-treated with Blood Glucose deficiency co-treated with Particulate Matter] results in decreased expression of CCNB1 mRNA (PMID 33729688)
- [Oxygen deficiency co-treated with Blood Glucose deficiency co-treated with Particulate Matter] results in increased expression of CCNJL mRNA (PMID 33729688)
- [Oxygen deficiency co-treated with Blood Glucose deficiency co-treated with Particulate Matter] results in increased expression of CCR1 mRNA (PMID 33729688)
- [Oxygen deficiency co-treated with Blood Glucose deficiency co-treated with Particulate Matter] results in increased expression of CD101 mRNA (PMID 33729688)
- [Oxygen deficiency co-treated with Blood Glucose deficiency co-treated with Particulate Matter] results in increased expression of CD14 mRNA (PMID 33729688)
- [Oxygen deficiency co-treated with Blood Glucose deficiency co-treated with Particulate Matter] results in increased expression of CD200R1 mRNA (PMID 33729688)
- [Oxygen deficiency co-treated with Blood Glucose deficiency co-treated with Particulate Matter] results in increased expression of CD300LB mRNA (PMID 33729688)
- [Oxygen deficiency co-treated with Blood Glucose deficiency co-treated with Particulate Matter] results in increased expression of CD44 mRNA (PMID 33729688)
- [Oxygen deficiency co-treated with Blood Glucose deficiency co-treated with Particulate Matter] results in increased expression of CD5 mRNA (PMID 33729688)
- [Oxygen deficiency co-treated with Blood Glucose deficiency co-treated with Particulate Matter] results in increased expression of CD53 mRNA (PMID 33729688)
- HU 308 inhibits the reaction [[Blood Glucose deficiency co-treated with Oxygen deficiency] results in increased expression of CD68 protein] (PMID 29560022)
- iodopravadoline inhibits the reaction [peoniflorin inhibits the reaction [[Blood Glucose deficiency co-treated with Oxygen deficiency] results in increased expression of CD68 protein]] (PMID 29560022)
- peoniflorin inhibits the reaction [[Blood Glucose deficiency co-treated with Oxygen deficiency] results in increased expression of CD68 protein] (PMID 29560022)
- [Oxygen deficiency co-treated with Blood Glucose deficiency co-treated with Particulate Matter] results in increased expression of CD80 mRNA (PMID 33729688)
- [dan-shen root extract co-treated with Andrographis paniculata extract] inhibits the reaction [[Oxygen deficiency co-treated with Blood Glucose deficiency co-treated with Particulate Matter] results in decreased expression of CD8A mRNA] (PMID 33729688)
- [Oxygen deficiency co-treated with Blood Glucose deficiency co-treated with Particulate Matter] results in decreased expression of CD8A mRNA (PMID 33729688)
- [Oxygen deficiency co-treated with Blood Glucose deficiency co-treated with Particulate Matter] results in increased expression of CD93 mRNA (PMID 33729688)
- [Oxygen deficiency co-treated with Blood Glucose deficiency co-treated with Particulate Matter] results in increased expression of CDA mRNA (PMID 33729688)
- [dan-shen root extract co-treated with Andrographis paniculata extract] inhibits the reaction [[Oxygen deficiency co-treated with Blood Glucose deficiency co-treated with Particulate Matter] results in decreased expression of CDC20 mRNA] (PMID 33729688)
- [Oxygen deficiency co-treated with Blood Glucose deficiency co-treated with Particulate Matter] results in decreased expression of CDC20 mRNA (PMID 33729688)
- [dan-shen root extract co-treated with Andrographis paniculata extract] inhibits the reaction [[Oxygen deficiency co-treated with Blood Glucose deficiency co-treated with Particulate Matter] results in decreased expression of CDC45 mRNA] (PMID 33729688)
- [Oxygen deficiency co-treated with Blood Glucose deficiency co-treated with Particulate Matter] results in decreased expression of CDC45 mRNA (PMID 33729688)
- [dan-shen root extract co-treated with Andrographis paniculata extract] inhibits the reaction [[Oxygen deficiency co-treated with Blood Glucose deficiency co-treated with Particulate Matter] results in decreased expression of CDCA2 mRNA] (PMID 33729688)
- [Oxygen deficiency co-treated with Blood Glucose deficiency co-treated with Particulate Matter] results in decreased expression of CDCA2 mRNA (PMID 33729688)
- [Oxygen deficiency co-treated with Blood Glucose deficiency co-treated with Particulate Matter] results in decreased expression of CDH20 mRNA (PMID 33729688)
- [dan-shen root extract co-treated with Andrographis paniculata extract] inhibits the reaction [[Oxygen deficiency co-treated with Blood Glucose deficiency co-treated with Particulate Matter] results in decreased expression of CDK1 mRNA] (PMID 33729688)
- [Oxygen deficiency co-treated with Blood Glucose deficiency co-treated with Particulate Matter] results in decreased expression of CDK1 mRNA (PMID 33729688)
- [Oxygen deficiency co-treated with Blood Glucose deficiency co-treated with Particulate Matter] results in decreased expression of CELSR1 mRNA (PMID 33729688)
- [Oxygen deficiency co-treated with Blood Glucose deficiency co-treated with Particulate Matter] results in increased expression of CEMIP2 mRNA (PMID 33729688)
- [dan-shen root extract co-treated with Andrographis paniculata extract] inhibits the reaction [[Oxygen deficiency co-treated with Blood Glucose deficiency co-treated with Particulate Matter] results in decreased expression of CENPE mRNA] (PMID 33729688)
- [Oxygen deficiency co-treated with Blood Glucose deficiency co-treated with Particulate Matter] results in decreased expression of CENPE mRNA (PMID 33729688)
- [dan-shen root extract co-treated with Andrographis paniculata extract] inhibits the reaction [[Oxygen deficiency co-treated with Blood Glucose deficiency co-treated with Particulate Matter] results in decreased expression of CENPF mRNA] (PMID 33729688)
- [Oxygen deficiency co-treated with Blood Glucose deficiency co-treated with Particulate Matter] results in decreased expression of CENPF mRNA (PMID 33729688)
- [dan-shen root extract co-treated with Andrographis paniculata extract] inhibits the reaction [[Oxygen deficiency co-treated with Blood Glucose deficiency co-treated with Particulate Matter] results in decreased expression of CEP55 mRNA] (PMID 33729688)
- [Oxygen deficiency co-treated with Blood Glucose deficiency co-treated with Particulate Matter] results in decreased expression of CEP55 mRNA (PMID 33729688)
- [dan-shen root extract co-treated with Andrographis paniculata extract] inhibits the reaction [[Oxygen deficiency co-treated with Blood Glucose deficiency co-treated with Particulate Matter] results in decreased expression of CES2A mRNA] (PMID 33729688)
- [Oxygen deficiency co-treated with Blood Glucose deficiency co-treated with Particulate Matter] results in decreased expression of CES2A mRNA (PMID 33729688)
- [Oxygen deficiency co-treated with Blood Glucose deficiency co-treated with Particulate Matter] results in increased expression of CFAP157 mRNA (PMID 33729688)
- [Oxygen deficiency co-treated with Blood Glucose deficiency co-treated with Particulate Matter] results in increased expression of CHI3L1 mRNA (PMID 33729688)
- [Blood Glucose deficiency co-treated with Oxygen deficiency] results in increased expression of CHI3L3 mRNA (PMID 29560022)
- HU 308 promotes the reaction [[Blood Glucose deficiency co-treated with Oxygen deficiency] results in increased expression of CHI3L3 mRNA] (PMID 29560022)
- iodopravadoline inhibits the reaction [peoniflorin promotes the reaction [[Blood Glucose deficiency co-treated with Oxygen deficiency] results in increased expression of CHI3L3 mRNA]] (PMID 29560022)
- peoniflorin promotes the reaction [[Blood Glucose deficiency co-treated with Oxygen deficiency] results in increased expression of CHI3L3 mRNA] (PMID 29560022)
- [dan-shen root extract co-treated with Andrographis paniculata extract] inhibits the reaction [[Oxygen deficiency co-treated with Blood Glucose deficiency co-treated with Particulate Matter] results in decreased expression of CHRDL1 mRNA] (PMID 33729688)
- [Oxygen deficiency co-treated with Blood Glucose deficiency co-treated with Particulate Matter] results in decreased expression of CHRDL1 mRNA (PMID 33729688)
- [Oxygen deficiency co-treated with Blood Glucose deficiency co-treated with Particulate Matter] results in increased expression of CHRDL2 mRNA (PMID 33729688)
- [Oxygen deficiency co-treated with Blood Glucose deficiency co-treated with Particulate Matter] results in increased expression of CHST1 mRNA (PMID 33729688)
- [Oxygen deficiency co-treated with Blood Glucose deficiency co-treated with Particulate Matter] results in increased expression of CHST11 mRNA (PMID 33729688)
- [dan-shen root extract co-treated with Andrographis paniculata extract] inhibits the reaction [[Oxygen deficiency co-treated with Blood Glucose deficiency co-treated with Particulate Matter] results in decreased expression of CKAP2L mRNA] (PMID 33729688)
- [Oxygen deficiency co-treated with Blood Glucose deficiency co-treated with Particulate Matter] results in decreased expression of CKAP2L mRNA (PMID 33729688)
- [[Oxygen deficiency co-treated with Blood Glucose deficiency] co-treated with [Oxygen co-treated with Blood Glucose]] results in increased secretion of [CKM protein binds to CKB protein] (PMID 34351043)
- PHLDA3 protein promotes the reaction [[[Oxygen deficiency co-treated with Blood Glucose deficiency] co-treated with [Oxygen co-treated with Blood Glucose]] results in increased secretion of [CKM protein binds to CKB protein]] (PMID 34351043)
- [Oxygen deficiency co-treated with Blood Glucose deficiency co-treated with Particulate Matter] results in increased expression of CLCF1 mRNA (PMID 33729688)
- [Oxygen deficiency co-treated with Blood Glucose deficiency co-treated with Particulate Matter] results in decreased expression of CLEC11A mRNA (PMID 33729688)
- [Oxygen deficiency co-treated with Blood Glucose deficiency co-treated with Particulate Matter] results in decreased expression of CLEC3B mRNA (PMID 33729688)
- [Oxygen deficiency co-treated with Blood Glucose deficiency co-treated with Particulate Matter] results in increased expression of CLEC4B2 mRNA (PMID 33729688)
- [Oxygen deficiency co-treated with Blood Glucose deficiency co-treated with Particulate Matter] results in increased expression of CLEC4D mRNA (PMID 33729688)
- [Oxygen deficiency co-treated with Blood Glucose deficiency co-treated with Particulate Matter] results in increased expression of CLEC4E mRNA (PMID 33729688)
- [Oxygen deficiency co-treated with Blood Glucose deficiency co-treated with Particulate Matter] results in increased expression of CLEC5A mRNA (PMID 33729688)
- [Oxygen deficiency co-treated with Blood Glucose deficiency co-treated with Particulate Matter] results in increased expression of CLEC7A mRNA (PMID 33729688)
- [dan-shen root extract co-treated with Andrographis paniculata extract] inhibits the reaction [[Oxygen deficiency co-treated with Blood Glucose deficiency co-treated with Particulate Matter] results in decreased expression of CMPK2 mRNA] (PMID 33729688)
- [Oxygen deficiency co-treated with Blood Glucose deficiency co-treated with Particulate Matter] results in decreased expression of CMPK2 mRNA (PMID 33729688)
- [Blood Glucose deficiency co-treated with Oxygen deficiency] results in increased expression of CNR2 mRNA (PMID 29560022)
- [Blood Glucose deficiency co-treated with Oxygen deficiency] results in increased expression of CNR2 protein (PMID 29560022)
- HU 308 promotes the reaction [[Blood Glucose deficiency co-treated with Oxygen deficiency] results in increased expression of CNR2 mRNA] (PMID 29560022)
- HU 308 promotes the reaction [[Blood Glucose deficiency co-treated with Oxygen deficiency] results in increased expression of CNR2 protein] (PMID 29560022)
- iodopravadoline inhibits the reaction [[Blood Glucose deficiency co-treated with Oxygen deficiency] results in increased expression of CNR2 protein] (PMID 29560022)
- iodopravadoline inhibits the reaction [peoniflorin promotes the reaction [[Blood Glucose deficiency co-treated with Oxygen deficiency] results in increased expression of CNR2 mRNA]] (PMID 29560022)
- iodopravadoline inhibits the reaction [peoniflorin promotes the reaction [[Blood Glucose deficiency co-treated with Oxygen deficiency] results in increased expression of CNR2 protein]] (PMID 29560022)
- [Oxygen deficiency co-treated with Blood Glucose deficiency co-treated with Particulate Matter] results in increased expression of CNR2 mRNA (PMID 33729688)
- peoniflorin promotes the reaction [[Blood Glucose deficiency co-treated with Oxygen deficiency] results in increased expression of CNR2 mRNA] (PMID 29560022)
- peoniflorin promotes the reaction [[Blood Glucose deficiency co-treated with Oxygen deficiency] results in increased expression of CNR2 protein] (PMID 29560022)
- [Oxygen deficiency co-treated with Blood Glucose deficiency] results in increased expression of COBLL1 mRNA (PMID 34355838)
- [Oxygen deficiency co-treated with Blood Glucose deficiency co-treated with Particulate Matter] results in increased expression of COL12A1 mRNA (PMID 33729688)
- [Oxygen deficiency co-treated with Blood Glucose deficiency co-treated with Particulate Matter] results in decreased expression of COL14A1 mRNA (PMID 33729688)
- [Oxygen deficiency co-treated with Blood Glucose deficiency co-treated with Particulate Matter] results in increased expression of COL18A1 mRNA (PMID 33729688)
- [dan-shen root extract co-treated with Andrographis paniculata extract] inhibits the reaction [[Oxygen deficiency co-treated with Blood Glucose deficiency co-treated with Particulate Matter] results in decreased expression of COL1A1 mRNA] (PMID 33729688)
- [Oxygen deficiency co-treated with Blood Glucose deficiency co-treated with Particulate Matter] results in decreased expression of COL1A1 mRNA (PMID 33729688)
- [Oxygen deficiency co-treated with Blood Glucose deficiency co-treated with Particulate Matter] results in decreased expression of COL1A2 mRNA (PMID 33729688)
- [Blood Glucose deficiency co-treated with Oxygen deficiency] results in decreased expression of COX1 mRNA (PMID 27693381)
- [Blood Glucose deficiency co-treated with Oxygen deficiency] results in decreased expression of COX1 protein (PMID 27693381)
- [Oxygen deficiency co-treated with Blood Glucose deficiency co-treated with Particulate Matter] results in increased expression of CPNE6 mRNA (PMID 33729688)
- [Oxygen deficiency co-treated with Blood Glucose deficiency] results in decreased phosphorylation of CREB1 protein (PMID 34174262)
- Prasugrel Hydrochloride inhibits the reaction [[Oxygen deficiency co-treated with Blood Glucose deficiency] results in decreased phosphorylation of CREB1 protein] (PMID 34174262)
- [Oxygen deficiency co-treated with Blood Glucose deficiency co-treated with Particulate Matter] results in increased expression of CRELD2 mRNA (PMID 33729688)
- [dan-shen root extract co-treated with Andrographis paniculata extract] inhibits the reaction [[Oxygen deficiency co-treated with Blood Glucose deficiency co-treated with Particulate Matter] results in decreased expression of CRYL1 mRNA] (PMID 33729688)
- [Oxygen deficiency co-treated with Blood Glucose deficiency co-treated with Particulate Matter] results in decreased expression of CRYL1 mRNA (PMID 33729688)
- [Oxygen deficiency co-treated with Blood Glucose deficiency co-treated with Particulate Matter] results in increased expression of CSF2RB mRNA (PMID 33729688)
- [Oxygen deficiency co-treated with Blood Glucose deficiency co-treated with Particulate Matter] results in increased expression of CSF3R mRNA (PMID 33729688)
- [Oxygen deficiency co-treated with Blood Glucose deficiency co-treated with Particulate Matter] results in decreased expression of CSPG4B mRNA (PMID 33729688)
- [dan-shen root extract co-treated with Andrographis paniculata extract] inhibits the reaction [[Oxygen deficiency co-treated with Blood Glucose deficiency co-treated with Particulate Matter] results in decreased expression of CXCL10 mRNA] (PMID 33729688)
- [Oxygen deficiency co-treated with Blood Glucose deficiency co-treated with Particulate Matter] results in decreased expression of CXCL10 mRNA (PMID 33729688)
- [Oxygen deficiency co-treated with Blood Glucose deficiency co-treated with Particulate Matter] results in decreased expression of CXCL17 mRNA (PMID 33729688)
- [Oxygen deficiency co-treated with Blood Glucose deficiency co-treated with Particulate Matter] results in increased expression of CXCL2 mRNA (PMID 33729688)
- [Oxygen deficiency co-treated with Blood Glucose deficiency co-treated with Particulate Matter] results in increased expression of CXCL3 mRNA (PMID 33729688)
- [Oxygen deficiency co-treated with Blood Glucose deficiency co-treated with Particulate Matter] results in decreased expression of CXCL9 mRNA (PMID 33729688)
- [Oxygen deficiency co-treated with Blood Glucose deficiency co-treated with Particulate Matter] results in increased expression of CXCR2 mRNA (PMID 33729688)
- Hemin inhibits the reaction [[[[Oxygen deficiency co-treated with Blood Glucose deficiency] co-treated with [Oxygen co-treated with Blood Glucose]] co-treated with Ethanol] results in decreased expression of CYP1A1 protein] (PMID 26747958)
- Hemin inhibits the reaction [[[Oxygen deficiency co-treated with Blood Glucose deficiency] co-treated with [Oxygen co-treated with Blood Glucose]] results in decreased expression of CYP1A1 protein] (PMID 26747958)
- [[[[Oxygen deficiency co-treated with Blood Glucose deficiency] co-treated with [Oxygen co-treated with Blood Glucose]] co-treated with Ethanol] co-treated with zinc protoporphyrin] results in increased expression of CYP1A1 protein (PMID 26747958)
- [[[Oxygen deficiency co-treated with Blood Glucose deficiency] co-treated with [Oxygen co-treated with Blood Glucose]] co-treated with Ethanol] results in decreased expression of CYP1A1 protein (PMID 26747958)
- [[Oxygen deficiency co-treated with Blood Glucose deficiency] co-treated with [Oxygen co-treated with Blood Glucose]] results in decreased expression of CYP1A1 protein (PMID 26747958)
- Hemin inhibits the reaction [[[[Oxygen deficiency co-treated with Blood Glucose deficiency] co-treated with [Oxygen co-treated with Blood Glucose]] co-treated with Ethanol] results in decreased expression of CYP1A2 protein] (PMID 26747958)
- Hemin inhibits the reaction [[[Oxygen deficiency co-treated with Blood Glucose deficiency] co-treated with [Oxygen co-treated with Blood Glucose]] results in decreased expression of CYP1A2 protein] (PMID 26747958)
- [[[[Oxygen deficiency co-treated with Blood Glucose deficiency] co-treated with [Oxygen co-treated with Blood Glucose]] co-treated with Ethanol] co-treated with Hemin] results in decreased expression of CYP1A2 protein (PMID 26747958)
- [[[[Oxygen deficiency co-treated with Blood Glucose deficiency] co-treated with [Oxygen co-treated with Blood Glucose]] co-treated with Ethanol] co-treated with zinc protoporphyrin] results in increased expression of CYP1A2 protein (PMID 26747958)
- [[[Oxygen deficiency co-treated with Blood Glucose deficiency] co-treated with [Oxygen co-treated with Blood Glucose]] co-treated with Ethanol] results in decreased expression of CYP1A2 protein (PMID 26747958)
- [[Oxygen deficiency co-treated with Blood Glucose deficiency] co-treated with [Oxygen co-treated with Blood Glucose]] results in decreased expression of CYP1A2 protein (PMID 26747958)
- [Oxygen deficiency co-treated with Blood Glucose deficiency co-treated with Particulate Matter] results in decreased expression of CYP26B1 mRNA (PMID 33729688)
- [Oxygen deficiency co-treated with Blood Glucose deficiency co-treated with Particulate Matter] results in increased expression of CYP27B1 mRNA (PMID 33729688)
- Ethanol promotes the reaction [[[Oxygen deficiency co-treated with Blood Glucose deficiency] co-treated with [Oxygen co-treated with Blood Glucose]] results in decreased expression of CYP2B1 protein] (PMID 26747958)
- Hemin inhibits the reaction [[[[Oxygen deficiency co-treated with Blood Glucose deficiency] co-treated with [Oxygen co-treated with Blood Glucose]] co-treated with Ethanol] results in decreased expression of CYP2B1 protein] (PMID 26747958)
- Hemin inhibits the reaction [[[Oxygen deficiency co-treated with Blood Glucose deficiency] co-treated with [Oxygen co-treated with Blood Glucose]] results in decreased expression of CYP2B1 protein] (PMID 26747958)
- [[[[Oxygen deficiency co-treated with Blood Glucose deficiency] co-treated with [Oxygen co-treated with Blood Glucose]] co-treated with Ethanol] co-treated with Hemin] results in decreased expression of CYP2B1 protein (PMID 26747958)
- [[[[Oxygen deficiency co-treated with Blood Glucose deficiency] co-treated with [Oxygen co-treated with Blood Glucose]] co-treated with Ethanol] co-treated with zinc protoporphyrin] results in increased expression of CYP2B1 protein (PMID 26747958)
- [[[Oxygen deficiency co-treated with Blood Glucose deficiency] co-treated with [Oxygen co-treated with Blood Glucose]] co-treated with Ethanol] results in decreased expression of CYP2B1 protein (PMID 26747958)
- [[Oxygen deficiency co-treated with Blood Glucose deficiency] co-treated with [Oxygen co-treated with Blood Glucose]] results in decreased expression of CYP2B1 protein (PMID 26747958)
- Ethanol promotes the reaction [[[Oxygen deficiency co-treated with Blood Glucose deficiency] co-treated with [Oxygen co-treated with Blood Glucose]] results in increased expression of CYP2E1 mRNA] (PMID 26747958)
- Ethanol promotes the reaction [[[Oxygen deficiency co-treated with Blood Glucose deficiency] co-treated with [Oxygen co-treated with Blood Glucose]] results in increased expression of CYP2E1 protein] (PMID 26747958)
- Hemin inhibits the reaction [[[[Oxygen deficiency co-treated with Blood Glucose deficiency] co-treated with [Oxygen co-treated with Blood Glucose]] co-treated with Ethanol] results in increased expression of CYP2E1 mRNA] (PMID 26747958)
- Hemin inhibits the reaction [[[[Oxygen deficiency co-treated with Blood Glucose deficiency] co-treated with [Oxygen co-treated with Blood Glucose]] co-treated with Ethanol] results in increased expression of CYP2E1 protein] (PMID 26747958)
- Hemin inhibits the reaction [[[Oxygen deficiency co-treated with Blood Glucose deficiency] co-treated with [Oxygen co-treated with Blood Glucose]] results in increased expression of CYP2E1 mRNA] (PMID 26747958)
- Hemin inhibits the reaction [[[Oxygen deficiency co-treated with Blood Glucose deficiency] co-treated with [Oxygen co-treated with Blood Glucose]] results in increased expression of CYP2E1 protein] (PMID 26747958)
- [[[[Oxygen deficiency co-treated with Blood Glucose deficiency] co-treated with [Oxygen co-treated with Blood Glucose]] co-treated with Ethanol] co-treated with zinc protoporphyrin] results in increased expression of CYP2E1 mRNA (PMID 26747958)
- [[[[Oxygen deficiency co-treated with Blood Glucose deficiency] co-treated with [Oxygen co-treated with Blood Glucose]] co-treated with Ethanol] co-treated with zinc protoporphyrin] results in increased expression of CYP2E1 protein (PMID 26747958)
- [[[Oxygen deficiency co-treated with Blood Glucose deficiency] co-treated with [Oxygen co-treated with Blood Glucose]] co-treated with Ethanol] results in increased expression of CYP2E1 mRNA (PMID 26747958)
- [[[Oxygen deficiency co-treated with Blood Glucose deficiency] co-treated with [Oxygen co-treated with Blood Glucose]] co-treated with Ethanol] results in increased expression of CYP2E1 protein (PMID 26747958)
- [[Oxygen deficiency co-treated with Blood Glucose deficiency] co-treated with [Oxygen co-treated with Blood Glucose]] results in increased expression of CYP2E1 mRNA (PMID 26747958)
- [[Oxygen deficiency co-treated with Blood Glucose deficiency] co-treated with [Oxygen co-treated with Blood Glucose]] results in increased expression of CYP2E1 protein (PMID 26747958)
- zinc protoporphyrin promotes the reaction [[[Oxygen deficiency co-treated with Blood Glucose deficiency] co-treated with [Oxygen co-treated with Blood Glucose]] results in increased expression of CYP2E1 mRNA] (PMID 26747958)
- zinc protoporphyrin promotes the reaction [[[Oxygen deficiency co-treated with Blood Glucose deficiency] co-treated with [Oxygen co-treated with Blood Glucose]] results in increased expression of CYP2E1 protein] (PMID 26747958)
- [Oxygen deficiency co-treated with Blood Glucose deficiency co-treated with Particulate Matter] results in increased expression of CYP4F18 mRNA (PMID 33729688)
- [dan-shen root extract co-treated with Andrographis paniculata extract] inhibits the reaction [[Oxygen deficiency co-treated with Blood Glucose deficiency co-treated with Particulate Matter] results in decreased expression of CYS1 mRNA] (PMID 33729688)
- [Oxygen deficiency co-treated with Blood Glucose deficiency co-treated with Particulate Matter] results in decreased expression of CYS1 mRNA (PMID 33729688)
- [Oxygen deficiency co-treated with Blood Glucose deficiency co-treated with Particulate Matter] results in increased expression of CYTIP mRNA (PMID 33729688)
- [Oxygen deficiency co-treated with Blood Glucose deficiency co-treated with Particulate Matter] results in decreased expression of DBP mRNA (PMID 33729688)
- [Oxygen deficiency co-treated with Blood Glucose deficiency co-treated with Particulate Matter] results in increased expression of DCP2 mRNA (PMID 33729688)
- [Oxygen deficiency co-treated with Blood Glucose deficiency co-treated with Particulate Matter] results in increased expression of DCSTAMP mRNA (PMID 33729688)
- [Oxygen deficiency co-treated with Blood Glucose deficiency co-treated with Particulate Matter] results in increased expression of DCUN1D2 mRNA (PMID 33729688)
- [Oxygen deficiency co-treated with Blood Glucose deficiency co-treated with Particulate Matter] results in decreased expression of DDC mRNA (PMID 33729688)
- Ethanol promotes the reaction [[[Oxygen deficiency co-treated with Blood Glucose deficiency] co-treated with [Oxygen co-treated with Blood Glucose]] results in increased expression of DDIT3 protein] (PMID 26747958)
- Hemin inhibits the reaction [[[[Oxygen deficiency co-treated with Blood Glucose deficiency] co-treated with [Oxygen co-treated with Blood Glucose]] co-treated with Ethanol] results in increased expression of DDIT3 protein] (PMID 26747958)
- Hemin inhibits the reaction [[[Oxygen deficiency co-treated with Blood Glucose deficiency] co-treated with [Oxygen co-treated with Blood Glucose]] results in increased expression of DDIT3 protein] (PMID 26747958)
- [[[Oxygen deficiency co-treated with Blood Glucose deficiency] co-treated with [Oxygen co-treated with Blood Glucose]] co-treated with Ethanol] results in increased expression of DDIT3 protein (PMID 26747958)
- [[Oxygen deficiency co-treated with Blood Glucose deficiency] co-treated with [Oxygen co-treated with Blood Glucose]] results in increased expression of DDIT3 protein (PMID 26747958)
- zinc protoporphyrin promotes the reaction [[[[Oxygen deficiency co-treated with Blood Glucose deficiency] co-treated with [Oxygen co-treated with Blood Glucose]] co-treated with Ethanol] results in increased expression of DDIT3 protein] (PMID 26747958)
- zinc protoporphyrin promotes the reaction [[[Oxygen deficiency co-treated with Blood Glucose deficiency] co-treated with [Oxygen co-treated with Blood Glucose]] results in increased expression of DDIT3 protein] (PMID 26747958)
- [Oxygen deficiency co-treated with Blood Glucose deficiency co-treated with Particulate Matter] results in decreased expression of DDN mRNA (PMID 33729688)
- [Oxygen deficiency co-treated with Blood Glucose deficiency co-treated with Particulate Matter] results in increased expression of DERL3 mRNA (PMID 33729688)
- [Oxygen deficiency co-treated with Blood Glucose deficiency co-treated with Particulate Matter] results in decreased expression of DGKB mRNA (PMID 33729688)
- [Oxygen deficiency co-treated with Blood Glucose deficiency co-treated with Particulate Matter] results in increased expression of DHRS9 mRNA (PMID 33729688)
